Pectins (part 10 of 10)
Mus musculus, Comparative Toxicogenomics Database, MeSH D010368

- [perfluorooctane sulfonic acid co-treated with Pectins] results in decreased expression of TMPRSS6 mRNA (PMID 36331819)
- [perfluorooctane sulfonic acid co-treated with Pectins] results in increased expression of TMPRSS7 mRNA (PMID 36331819)
- [perfluorooctane sulfonic acid co-treated with Pectins] results in increased expression of TMT1A mRNA (PMID 36331819)
- [perfluorooctane sulfonic acid co-treated with Pectins] results in increased expression of TMT1B mRNA (PMID 36331819)
- [perfluorooctane sulfonic acid co-treated with Pectins] results in decreased expression of TNFAIP8L1 mRNA (PMID 36331819)
- [perfluorooctane sulfonic acid co-treated with Pectins] results in increased expression of TNFRSF19 mRNA (PMID 36331819)
- [perfluorooctane sulfonic acid co-treated with Pectins] results in decreased expression of TNFRSF1B mRNA (PMID 36331819)
- [perfluorooctane sulfonic acid co-treated with Pectins] results in increased expression of TNFRSF22 mRNA (PMID 36331819)
- [perfluorooctane sulfonic acid co-treated with Pectins] results in decreased expression of TNRC18 mRNA (PMID 36331819)
- [perfluorooctane sulfonic acid co-treated with Pectins] results in increased expression of TNS3 mRNA (PMID 36331819)
- [perfluorooctane sulfonic acid co-treated with Pectins] results in decreased expression of TOB2 mRNA (PMID 36331819)
- [perfluorooctane sulfonic acid co-treated with Pectins] results in increased expression of TOMM22 mRNA (PMID 36331819)
- [perfluorooctane sulfonic acid co-treated with Pectins] results in increased expression of TOMM40 mRNA (PMID 36331819)
- [perfluorooctane sulfonic acid co-treated with Pectins] results in increased expression of TOMM5 mRNA (PMID 36331819)
- [perfluorooctane sulfonic acid co-treated with Pectins] results in increased expression of TOP1MT mRNA (PMID 36331819)
- [perfluorooctane sulfonic acid co-treated with Pectins] results in decreased expression of TOR1B mRNA (PMID 36331819)
- [perfluorooctane sulfonic acid co-treated with Pectins] results in increased expression of TOR2A mRNA (PMID 36331819)
- [perfluorooctane sulfonic acid co-treated with Pectins] results in decreased expression of TOR3A mRNA (PMID 36331819)
- [perfluorooctane sulfonic acid co-treated with Pectins] results in increased expression of TOX mRNA (PMID 36331819)
- [perfluorooctane sulfonic acid co-treated with Pectins] results in increased expression of TPD52L2 mRNA (PMID 36331819)
- [perfluorooctane sulfonic acid co-treated with Pectins] results in increased expression of TPK1 mRNA (PMID 36331819)
- [perfluorooctane sulfonic acid co-treated with Pectins] results in increased expression of TPM1 mRNA (PMID 36331819)
- [perfluorooctane sulfonic acid co-treated with Pectins] results in increased expression of TPM2 mRNA (PMID 36331819)
- [perfluorooctane sulfonic acid co-treated with Pectins] results in increased expression of TPMT mRNA (PMID 36331819)
- [perfluorooctane sulfonic acid co-treated with Pectins] results in decreased expression of TPP1 mRNA (PMID 36331819)
- [perfluorooctane sulfonic acid co-treated with Pectins] results in increased expression of TPT1 mRNA (PMID 36331819)
- [perfluorooctane sulfonic acid co-treated with Pectins] results in increased expression of TPT1-PS3 mRNA (PMID 36331819)
- [perfluorooctane sulfonic acid co-treated with Pectins] results in decreased expression of TRA2B mRNA (PMID 36331819)
- [perfluorooctane sulfonic acid co-treated with Pectins] results in decreased expression of TRAFD1 mRNA (PMID 36331819)
- [perfluorooctane sulfonic acid co-treated with Pectins] results in decreased expression of TRAM2 mRNA (PMID 36331819)
- [perfluorooctane sulfonic acid co-treated with Pectins] results in increased expression of TRAPPC6A mRNA (PMID 36331819)
- [perfluorooctane sulfonic acid co-treated with Pectins] results in increased expression of TRDMT1 mRNA (PMID 36331819)
- [perfluorooctane sulfonic acid co-treated with Pectins] results in decreased expression of TRHDE mRNA (PMID 36331819)
- [perfluorooctane sulfonic acid co-treated with Pectins] results in decreased expression of TRIB1 mRNA (PMID 36331819)
- [perfluorooctane sulfonic acid co-treated with Pectins] results in increased expression of TRIB3 mRNA (PMID 36331819)
- [perfluorooctane sulfonic acid co-treated with Pectins] results in decreased expression of TRIM12A mRNA (PMID 36331819)
- [perfluorooctane sulfonic acid co-treated with Pectins] results in increased expression of TRIM39 mRNA (PMID 36331819)
- [perfluorooctane sulfonic acid co-treated with Pectins] results in decreased expression of TRIP10 mRNA (PMID 36331819)
- [perfluorooctane sulfonic acid co-treated with Pectins] results in decreased expression of TRMT13 mRNA (PMID 36331819)
- [perfluorooctane sulfonic acid co-treated with Pectins] results in decreased expression of TRMT6 mRNA (PMID 36331819)
- [perfluorooctane sulfonic acid co-treated with Pectins] results in decreased expression of TRP53INP2 mRNA (PMID 36331819)
- [perfluorooctane sulfonic acid co-treated with Pectins] results in decreased expression of TRPC4AP mRNA (PMID 36331819)
- [perfluorooctane sulfonic acid co-treated with Pectins] results in increased expression of TRPM4 mRNA (PMID 36331819)
- [perfluorooctane sulfonic acid co-treated with Pectins] results in increased expression of TSACC mRNA (PMID 36331819)
- [perfluorooctane sulfonic acid co-treated with Pectins] results in decreased expression of TSC22D1 mRNA (PMID 36331819)
- [perfluorooctane sulfonic acid co-treated with Pectins] results in decreased expression of TSC22D3 mRNA (PMID 36331819)
- [perfluorooctane sulfonic acid co-treated with Pectins] results in increased expression of TSEN54 mRNA (PMID 36331819)
- [perfluorooctane sulfonic acid co-treated with Pectins] results in increased expression of TSKU mRNA (PMID 36331819)
- [perfluorooctane sulfonic acid co-treated with Pectins] results in decreased expression of TSPAN14 mRNA (PMID 36331819)
- [perfluorooctane sulfonic acid co-treated with Pectins] results in decreased expression of TSPAN31 mRNA (PMID 36331819)
- [perfluorooctane sulfonic acid co-treated with Pectins] results in decreased expression of TSPAN33 mRNA (PMID 36331819)
- [perfluorooctane sulfonic acid co-treated with Pectins] results in increased expression of TSPO mRNA (PMID 36331819)
- [perfluorooctane sulfonic acid co-treated with Pectins] results in increased expression of TSR2 mRNA (PMID 36331819)
- [perfluorooctane sulfonic acid co-treated with Pectins] results in decreased expression of TSSC4 mRNA (PMID 36331819)
- [perfluorooctane sulfonic acid co-treated with Pectins] results in decreased expression of TTBK1 mRNA (PMID 36331819)
- [perfluorooctane sulfonic acid co-treated with Pectins] results in increased expression of TTC23 mRNA (PMID 36331819)
- [perfluorooctane sulfonic acid co-treated with Pectins] results in increased expression of TTC39A mRNA (PMID 36331819)
- [perfluorooctane sulfonic acid co-treated with Pectins] results in decreased expression of TTC39C mRNA (PMID 36331819)
- [perfluorooctane sulfonic acid co-treated with Pectins] results in decreased expression of TTI2 mRNA (PMID 36331819)
- [perfluorooctane sulfonic acid co-treated with Pectins] results in decreased expression of TTR mRNA (PMID 36331819)
- [perfluorooctane sulfonic acid co-treated with Pectins] results in decreased expression of TTYH1 mRNA (PMID 36331819)
- [perfluorooctane sulfonic acid co-treated with Pectins] results in increased expression of TUBA8 mRNA (PMID 36331819)
- [perfluorooctane sulfonic acid co-treated with Pectins] results in increased expression of TUBB4B mRNA (PMID 36331819)
- [perfluorooctane sulfonic acid co-treated with Pectins] results in increased expression of TUBB6 mRNA (PMID 36331819)
- [perfluorooctane sulfonic acid co-treated with Pectins] results in decreased expression of TUG1 mRNA (PMID 36331819)
- [perfluorooctane sulfonic acid co-treated with Pectins] results in increased expression of TVP23B mRNA (PMID 36331819)
- [perfluorooctane sulfonic acid co-treated with Pectins] results in decreased expression of TXLNA mRNA (PMID 36331819)
- [perfluorooctane sulfonic acid co-treated with Pectins] results in increased expression of TXN1 mRNA (PMID 36331819)
- [perfluorooctane sulfonic acid co-treated with Pectins] results in decreased expression of TXNDC5 mRNA (PMID 36331819)
- [perfluorooctane sulfonic acid co-treated with Pectins] results in increased expression of TXNL1 mRNA (PMID 36331819)
- [perfluorooctane sulfonic acid co-treated with Pectins] results in decreased expression of U2AF2 mRNA (PMID 36331819)
- [perfluorooctane sulfonic acid co-treated with Pectins] results in decreased expression of U2SURP mRNA (PMID 36331819)
- [perfluorooctane sulfonic acid co-treated with Pectins] results in increased expression of UAP1L1 mRNA (PMID 36331819)
- [perfluorooctane sulfonic acid co-treated with Pectins] results in decreased expression of UBA1 mRNA (PMID 36331819)
- [perfluorooctane sulfonic acid co-treated with Pectins] results in decreased expression of UBA6 mRNA (PMID 36331819)
- [perfluorooctane sulfonic acid co-treated with Pectins] results in decreased expression of UBA7 mRNA (PMID 36331819)
- [perfluorooctane sulfonic acid co-treated with Pectins] results in decreased expression of UBASH3B mRNA (PMID 36331819)
- [perfluorooctane sulfonic acid co-treated with Pectins] results in increased expression of UBB mRNA (PMID 36331819)
- [perfluorooctane sulfonic acid co-treated with Pectins] results in increased expression of UBD mRNA (PMID 36331819)
- [perfluorooctane sulfonic acid co-treated with Pectins] results in increased expression of UBE2D1 mRNA (PMID 36331819)
- [perfluorooctane sulfonic acid co-treated with Pectins] results in increased expression of UBL4A mRNA (PMID 36331819)
- [perfluorooctane sulfonic acid co-treated with Pectins] results in decreased expression of UBN1 mRNA (PMID 36331819)
- [perfluorooctane sulfonic acid co-treated with Pectins] results in increased expression of UBQLN2 mRNA (PMID 36331819)
- [perfluorooctane sulfonic acid co-treated with Pectins] results in increased expression of UBTD1 mRNA (PMID 36331819)
- [perfluorooctane sulfonic acid co-treated with Pectins] results in increased expression of UBXN4 mRNA (PMID 36331819)
- [perfluorooctane sulfonic acid co-treated with Pectins] results in increased expression of UBXN8 mRNA (PMID 36331819)
- [perfluorooctane sulfonic acid co-treated with Pectins] results in increased expression of UCHL1 mRNA (PMID 36331819)
- [perfluorooctane sulfonic acid co-treated with Pectins] results in increased expression of UCP2 mRNA (PMID 36331819)
- [perfluorooctane sulfonic acid co-treated with Pectins] results in increased expression of UGDH mRNA (PMID 36331819)
- [perfluorooctane sulfonic acid co-treated with Pectins] results in increased expression of UGT1A9 mRNA (PMID 36331819)
- [perfluorooctane sulfonic acid co-treated with Pectins] results in decreased expression of UGT2A3 mRNA (PMID 36331819)
- [perfluorooctane sulfonic acid co-treated with Pectins] results in increased expression of UGT2B34 mRNA (PMID 36331819)
- [perfluorooctane sulfonic acid co-treated with Pectins] results in increased expression of UGT2B35 mRNA (PMID 36331819)
- [perfluorooctane sulfonic acid co-treated with Pectins] results in increased expression of UGT2B36 mRNA (PMID 36331819)
- [perfluorooctane sulfonic acid co-treated with Pectins] results in decreased expression of UGT3A1 mRNA (PMID 36331819)
- [perfluorooctane sulfonic acid co-treated with Pectins] results in increased expression of UNC119 mRNA (PMID 36331819)
- [perfluorooctane sulfonic acid co-treated with Pectins] results in decreased expression of UNC13D mRNA (PMID 36331819)
- [perfluorooctane sulfonic acid co-treated with Pectins] results in decreased expression of UNG mRNA (PMID 36331819)
- [perfluorooctane sulfonic acid co-treated with Pectins] results in decreased expression of UPF2 mRNA (PMID 36331819)
- [perfluorooctane sulfonic acid co-treated with Pectins] results in increased expression of UPP2 mRNA (PMID 36331819)
- [perfluorooctane sulfonic acid co-treated with Pectins] results in increased expression of UQCR11 mRNA (PMID 36331819)
- [perfluorooctane sulfonic acid co-treated with Pectins] results in decreased expression of URAD mRNA (PMID 36331819)
- [perfluorooctane sulfonic acid co-treated with Pectins] results in decreased expression of URB1 mRNA (PMID 36331819)
- [perfluorooctane sulfonic acid co-treated with Pectins] results in increased expression of USE1 mRNA (PMID 36331819)
- [perfluorooctane sulfonic acid co-treated with Pectins] results in decreased expression of USF2 mRNA (PMID 36331819)
- [perfluorooctane sulfonic acid co-treated with Pectins] results in decreased expression of USO1 mRNA (PMID 36331819)
- [perfluorooctane sulfonic acid co-treated with Pectins] results in decreased expression of USP18 mRNA (PMID 36331819)
- [perfluorooctane sulfonic acid co-treated with Pectins] results in increased expression of USP2 mRNA (PMID 36331819)
- [perfluorooctane sulfonic acid co-treated with Pectins] results in decreased expression of USP36 mRNA (PMID 36331819)
- [perfluorooctane sulfonic acid co-treated with Pectins] results in decreased expression of USP4 mRNA (PMID 36331819)
- [perfluorooctane sulfonic acid co-treated with Pectins] results in increased expression of USP50 mRNA (PMID 36331819)
- [perfluorooctane sulfonic acid co-treated with Pectins] results in decreased expression of USP6NL mRNA (PMID 36331819)
- [perfluorooctane sulfonic acid co-treated with Pectins] results in decreased expression of USP7 mRNA (PMID 36331819)
- [perfluorooctane sulfonic acid co-treated with Pectins] results in decreased expression of USPL1 mRNA (PMID 36331819)
- [perfluorooctane sulfonic acid co-treated with Pectins] results in decreased expression of UTP15 mRNA (PMID 36331819)
- [perfluorooctane sulfonic acid co-treated with Pectins] results in decreased expression of UTP23 mRNA (PMID 36331819)
- [perfluorooctane sulfonic acid co-treated with Pectins] results in decreased expression of UVRAG mRNA (PMID 36331819)
- [perfluorooctane sulfonic acid co-treated with Pectins] results in increased expression of VAT1 mRNA (PMID 36331819)
- [perfluorooctane sulfonic acid co-treated with Pectins] results in increased expression of VCPKMT mRNA (PMID 36331819)
- [perfluorooctane sulfonic acid co-treated with Pectins] results in increased expression of VEGFB mRNA (PMID 36331819)
- [perfluorooctane sulfonic acid co-treated with Pectins] results in increased expression of VIM mRNA (PMID 36331819)
- [perfluorooctane sulfonic acid co-treated with Pectins] results in increased expression of VLDLR mRNA (PMID 36331819)
- [perfluorooctane sulfonic acid co-treated with Pectins] results in decreased expression of VMO1 mRNA (PMID 36331819)
- [perfluorooctane sulfonic acid co-treated with Pectins] results in increased expression of VMP1 mRNA (PMID 36331819)
- [perfluorooctane sulfonic acid co-treated with Pectins] results in increased expression of VNN1 mRNA (PMID 36331819)
- [perfluorooctane sulfonic acid co-treated with Pectins] results in increased expression of VNN3 mRNA (PMID 36331819)
- [perfluorooctane sulfonic acid co-treated with Pectins] results in decreased expression of VPS13D mRNA (PMID 36331819)
- [perfluorooctane sulfonic acid co-treated with Pectins] results in increased expression of VPS29 mRNA (PMID 36331819)
- [perfluorooctane sulfonic acid co-treated with Pectins] results in decreased expression of VPS33A mRNA (PMID 36331819)
- [perfluorooctane sulfonic acid co-treated with Pectins] results in increased expression of VTI1A mRNA (PMID 36331819)
- [perfluorooctane sulfonic acid co-treated with Pectins] results in decreased expression of VTN mRNA (PMID 36331819)
- [perfluorooctane sulfonic acid co-treated with Pectins] results in decreased expression of VWCE mRNA (PMID 36331819)
- [perfluorooctane sulfonic acid co-treated with Pectins] results in increased expression of WASHC1 mRNA (PMID 36331819)
- [perfluorooctane sulfonic acid co-treated with Pectins] results in decreased expression of WBP11 mRNA (PMID 36331819)
- [perfluorooctane sulfonic acid co-treated with Pectins] results in decreased expression of WDFY2 mRNA (PMID 36331819)
- [perfluorooctane sulfonic acid co-treated with Pectins] results in increased expression of WDR18 mRNA (PMID 36331819)
- [perfluorooctane sulfonic acid co-treated with Pectins] results in decreased expression of WDR19 mRNA (PMID 36331819)
- [perfluorooctane sulfonic acid co-treated with Pectins] results in decreased expression of WDR33 mRNA (PMID 36331819)
- [perfluorooctane sulfonic acid co-treated with Pectins] results in decreased expression of WDR82 mRNA (PMID 36331819)
- [perfluorooctane sulfonic acid co-treated with Pectins] results in increased expression of WDR93 mRNA (PMID 36331819)
- [perfluorooctane sulfonic acid co-treated with Pectins] results in increased expression of WEE1 mRNA (PMID 36331819)
- [perfluorooctane sulfonic acid co-treated with Pectins] results in decreased expression of WFDC2 mRNA (PMID 36331819)
- [perfluorooctane sulfonic acid co-treated with Pectins] results in decreased expression of WFDC21 mRNA (PMID 36331819)
- [perfluorooctane sulfonic acid co-treated with Pectins] results in decreased expression of WHAMM mRNA (PMID 36331819)
- [perfluorooctane sulfonic acid co-treated with Pectins] results in decreased expression of WNK4 mRNA (PMID 36331819)
- [perfluorooctane sulfonic acid co-treated with Pectins] results in decreased expression of WNT2 mRNA (PMID 36331819)
- [perfluorooctane sulfonic acid co-treated with Pectins] results in decreased expression of WNT4 mRNA (PMID 36331819)
- [perfluorooctane sulfonic acid co-treated with Pectins] results in increased expression of WRAP53 mRNA (PMID 36331819)
- [perfluorooctane sulfonic acid co-treated with Pectins] results in decreased expression of WSCD1 mRNA (PMID 36331819)
- [perfluorooctane sulfonic acid co-treated with Pectins] results in decreased expression of WWC1 mRNA (PMID 36331819)
- [perfluorooctane sulfonic acid co-treated with Pectins] results in increased expression of WWP1 mRNA (PMID 36331819)
- [perfluorooctane sulfonic acid co-treated with Pectins] results in increased expression of WWTR1 mRNA (PMID 36331819)
- [perfluorooctane sulfonic acid co-treated with Pectins] results in decreased expression of XBP1 mRNA (PMID 36331819)
- [perfluorooctane sulfonic acid co-treated with Pectins] results in increased expression of XK mRNA (PMID 36331819)
- [perfluorooctane sulfonic acid co-treated with Pectins] results in decreased expression of XRN2 mRNA (PMID 36331819)
- [perfluorooctane sulfonic acid co-treated with Pectins] results in increased expression of XYLB mRNA (PMID 36331819)
- [perfluorooctane sulfonic acid co-treated with Pectins] results in increased expression of YAF2 mRNA (PMID 36331819)
- [perfluorooctane sulfonic acid co-treated with Pectins] results in decreased expression of YAP1 mRNA (PMID 36331819)
- [perfluorooctane sulfonic acid co-treated with Pectins] results in decreased expression of YARS1 mRNA (PMID 36331819)
- [perfluorooctane sulfonic acid co-treated with Pectins] results in increased expression of YBX3 mRNA (PMID 36331819)
- [perfluorooctane sulfonic acid co-treated with Pectins] results in increased expression of YDJC mRNA (PMID 36331819)
- [perfluorooctane sulfonic acid co-treated with Pectins] results in decreased expression of YLPM1 mRNA (PMID 36331819)
- [perfluorooctane sulfonic acid co-treated with Pectins] results in decreased expression of YOD1 mRNA (PMID 36331819)
- [perfluorooctane sulfonic acid co-treated with Pectins] results in decreased expression of YTHDF1 mRNA (PMID 36331819)
- [perfluorooctane sulfonic acid co-treated with Pectins] results in increased expression of YWHAH mRNA (PMID 36331819)
- [perfluorooctane sulfonic acid co-treated with Pectins] results in decreased expression of ZAP70 mRNA (PMID 36331819)
- [perfluorooctane sulfonic acid co-treated with Pectins] results in decreased expression of ZBP1 mRNA (PMID 36331819)
- [perfluorooctane sulfonic acid co-treated with Pectins] results in decreased expression of ZBTB26 mRNA (PMID 36331819)
- [perfluorooctane sulfonic acid co-treated with Pectins] results in decreased expression of ZBTB39 mRNA (PMID 36331819)
- [perfluorooctane sulfonic acid co-treated with Pectins] results in increased expression of ZBTB44 mRNA (PMID 36331819)
- [perfluorooctane sulfonic acid co-treated with Pectins] results in decreased expression of ZBTB5 mRNA (PMID 36331819)
- [perfluorooctane sulfonic acid co-treated with Pectins] results in decreased expression of ZBTB7B mRNA (PMID 36331819)
- [perfluorooctane sulfonic acid co-treated with Pectins] results in decreased expression of ZC3H18 mRNA (PMID 36331819)
- [perfluorooctane sulfonic acid co-treated with Pectins] results in decreased expression of ZCCHC2 mRNA (PMID 36331819)
- [perfluorooctane sulfonic acid co-treated with Pectins] results in decreased expression of ZCCHC7 mRNA (PMID 36331819)
- [perfluorooctane sulfonic acid co-treated with Pectins] results in decreased expression of ZDHHC2 mRNA (PMID 36331819)
- [perfluorooctane sulfonic acid co-treated with Pectins] results in increased expression of ZFAS1 mRNA (PMID 36331819)
- [perfluorooctane sulfonic acid co-treated with Pectins] results in increased expression of ZFP125 mRNA (PMID 36331819)
- [perfluorooctane sulfonic acid co-treated with Pectins] results in decreased expression of ZFP146 mRNA (PMID 36331819)
- [perfluorooctane sulfonic acid co-treated with Pectins] results in decreased expression of ZFP180 mRNA (PMID 36331819)
- [perfluorooctane sulfonic acid co-treated with Pectins] results in decreased expression of ZFP212 mRNA (PMID 36331819)
- [perfluorooctane sulfonic acid co-treated with Pectins] results in increased expression of ZFP229 mRNA (PMID 36331819)
- [perfluorooctane sulfonic acid co-treated with Pectins] results in decreased expression of ZFP235 mRNA (PMID 36331819)
- [perfluorooctane sulfonic acid co-treated with Pectins] results in decreased expression of ZFP319 mRNA (PMID 36331819)
- [perfluorooctane sulfonic acid co-treated with Pectins] results in increased expression of ZFP354A mRNA (PMID 36331819)
- [perfluorooctane sulfonic acid co-treated with Pectins] results in decreased expression of ZFP36 mRNA (PMID 36331819)
- [perfluorooctane sulfonic acid co-treated with Pectins] results in decreased expression of ZFP366 mRNA (PMID 36331819)
- [perfluorooctane sulfonic acid co-treated with Pectins] results in increased expression of ZFP386 mRNA (PMID 36331819)
- [perfluorooctane sulfonic acid co-treated with Pectins] results in decreased expression of ZFP420 mRNA (PMID 36331819)
- [perfluorooctane sulfonic acid co-treated with Pectins] results in decreased expression of ZFP422-PS mRNA (PMID 36331819)
- [perfluorooctane sulfonic acid co-treated with Pectins] results in increased expression of ZFP524 mRNA (PMID 36331819)
- [perfluorooctane sulfonic acid co-treated with Pectins] results in increased expression of ZFP532 mRNA (PMID 36331819)
- [perfluorooctane sulfonic acid co-treated with Pectins] results in decreased expression of ZFP592 mRNA (PMID 36331819)
- [perfluorooctane sulfonic acid co-treated with Pectins] results in decreased expression of ZFP598 mRNA (PMID 36331819)
- [perfluorooctane sulfonic acid co-treated with Pectins] results in decreased expression of ZFP619 mRNA (PMID 36331819)
- [perfluorooctane sulfonic acid co-treated with Pectins] results in decreased expression of ZFP628 mRNA (PMID 36331819)
- [perfluorooctane sulfonic acid co-treated with Pectins] results in increased expression of ZFP704 mRNA (PMID 36331819)
- [perfluorooctane sulfonic acid co-treated with Pectins] results in increased expression of ZFP706 mRNA (PMID 36331819)
- [perfluorooctane sulfonic acid co-treated with Pectins] results in decreased expression of ZFP710 mRNA (PMID 36331819)
- [perfluorooctane sulfonic acid co-treated with Pectins] results in decreased expression of ZFP738 mRNA (PMID 36331819)
- [perfluorooctane sulfonic acid co-treated with Pectins] results in increased expression of ZFP781B mRNA (PMID 36331819)
- [perfluorooctane sulfonic acid co-treated with Pectins] results in increased expression of ZFP810 mRNA (PMID 36331819)
- [perfluorooctane sulfonic acid co-treated with Pectins] results in decreased expression of ZFP87 mRNA (PMID 36331819)
- [perfluorooctane sulfonic acid co-treated with Pectins] results in decreased expression of ZFP874B mRNA (PMID 36331819)
- [perfluorooctane sulfonic acid co-treated with Pectins] results in increased expression of ZFP931 mRNA (PMID 36331819)
- [perfluorooctane sulfonic acid co-treated with Pectins] results in decreased expression of ZFP942 mRNA (PMID 36331819)
- [perfluorooctane sulfonic acid co-treated with Pectins] results in decreased expression of ZFP946 mRNA (PMID 36331819)
- [perfluorooctane sulfonic acid co-treated with Pectins] results in increased expression of ZFP951 mRNA (PMID 36331819)
- [perfluorooctane sulfonic acid co-treated with Pectins] results in increased expression of ZFP960 mRNA (PMID 36331819)
- [perfluorooctane sulfonic acid co-treated with Pectins] results in increased expression of ZFP97 mRNA (PMID 36331819)
- [perfluorooctane sulfonic acid co-treated with Pectins] results in increased expression of ZFP979 mRNA (PMID 36331819)
- [perfluorooctane sulfonic acid co-treated with Pectins] results in increased expression of ZFP992 mRNA (PMID 36331819)
- [perfluorooctane sulfonic acid co-treated with Pectins] results in decreased expression of ZFPM1 mRNA (PMID 36331819)
- [perfluorooctane sulfonic acid co-treated with Pectins] results in increased expression of ZFYVE21 mRNA (PMID 36331819)
- [perfluorooctane sulfonic acid co-treated with Pectins] results in increased expression of ZFYVE27 mRNA (PMID 36331819)
- [perfluorooctane sulfonic acid co-treated with Pectins] results in decreased expression of ZMIZ2 mRNA (PMID 36331819)
- [perfluorooctane sulfonic acid co-treated with Pectins] results in decreased expression of ZMYM2 mRNA (PMID 36331819)
- [perfluorooctane sulfonic acid co-treated with Pectins] results in increased expression of ZMYND12 mRNA (PMID 36331819)
- [perfluorooctane sulfonic acid co-treated with Pectins] results in decreased expression of ZNFX1 mRNA (PMID 36331819)
- [perfluorooctane sulfonic acid co-treated with Pectins] results in increased expression of ZPR1 mRNA (PMID 36331819)
- [perfluorooctane sulfonic acid co-treated with Pectins] results in decreased expression of ZW10 mRNA (PMID 36331819)
